cytochrome c5 (cycB, PA5300)

Organism: Pseudomonas aeruginosa PAO1
Location: Unknown
General function: generation of precursor metabolites and energy
Specific function: electron carrier activity, heme binding, iron ion binding

Gene Ontology
Function: electron carrier activity; heme binding; iron ion binding
Process: generation of precursor metabolites and energy